CA3 (carbonic anhydrase III, muscle specific)
Signalling relations curated in SPIKE. Organism: Homo sapiens.

- Upstream: AR activates (+) CA3 by transcription regulation [Massie 2007, PMID 17721441]